E3 ubiquitin ligase: RAD23A (RAD23 nucleotide excision repair protein A)
Species: Homo sapiens
Database: UbiBrowser, known E3 ligase substrates
Description: E3 family: Other

Substrates (1):
- TWIST1 (twist family bHLH transcription factor 1): Our experiments reveal that: HR23A interacts with Twist1, and this promotes the ubiquitin-mediated proteasomal degradation of Twist1; PMID 31487504
